L-glutamate(1-) (Homo sapiens): relations recorded in HumanCyc
These relations were computed from reaction records, so a cited paper may support only one of the underlying steps.

L-glutamate(1-) is produced from 4-(phosphonatooxy)-L-threonine(2-).
L-glutamate(1-) is used to produce Ac-Asp-Glu(3-) [PMID 20657015, 21454531, 21644997]; N-acetyl-L-glutamate(2-) [PMID 12459178]; coenzyme A(4-) [PMID 12459178, 15050968].
L-glutamate(1-) reacts with N-acetyl-L-aspartate(2-); acetyl-CoA(4-) [PMID 12459178, 15050968].